Meromycolyl-[acyl-carrier protein]
KEGG compound C22023

[Properties]
  Formula: C3H4OSR2

[Reactions]
  Meromycolyl-[acyl-carrier protein] + NAD+ <=> trans-Delta2-Meromycolyl-[acyl-carrier protein] + NADH + H+ (R12236, EC 1.3.1.118)

[Comment]
  Generic compound in reaction hierarchy
  S-R= acyl-carrier protein

[Cross-references]
  PubChem: 384585083
